Pathway figure: Energy metabolism in a typical mammalian cell
Paper: OXPHOS mutations and neurodegeneration. Werner J H Koopman, et al. EMBO J. 2013 Jan 9;32(1):9-29. PMC3545297, Figure 1
Text mining of the figure suggests these Homo sapiens genes: GAL, GPI, FAS

Caption: Energy metabolism in a typical mammalian cell. To meet cellular energy demands, ATP is generated by the glycolysis pathway (blue), the tricarboxylic acid (TCA) cycle and the oxidative phosphorylation (OXPHOS) system. The main energy substrate glucose (GLC) enters the cell via GLC transporters (GLUTs) and is converted into pyruvate (PYR). Alternatively, surplus GLC can be stored as glycogen for later use or enter the pentose phosphate pathway (green). PYR can have two different fates: either it is converted into lactate (LAC) that leaves the cell, or it enters the mitochondrion (yellow) to form Acetyl coenzyme A (AcCoA). The latter is processed by the TCA cycle to yield NADH and FADH2, which are substrates of the OXPHOS system. In addition to GLC also fructose (FRC), galactose (GAL), fatty acids (FAs) and glutamine (GLN) can enter the ATP producing system (see text for details). 6PG, 6-phosphogluconate; 6PGL, 6-phosphogluconolactone; DHAP, dihydroxyacetone phosphate; FRU6P, fructose 6-phosphate; FRUBP, fructose 1,6-bisphosphate; GA3P, glyceraldehyde 3-phosphate; GLU, glutamate; G6PDH, glucose 6-phosphate dehydrogenase; G6PGDH, 6-phosphogluconate dehydrogenase; GT, glutamine transporter; GPI, phosphoglycose isomerase; HK, hexokinase; LDH, lactate dehydrogenase; MCT, monocarboxylate transporter; PDH, pyruvate dehydrogenase; PFK, phospofructokinase; RL5P, ribulose 5-phosphate; R5P, ribose 5-phosphate; TA, transaldolase; TK, transketolase; TPI, triosephosphate isomerase.
